Regulated entity: CDH13
Type: protein
Organism: Homo sapiens
Identifier: P55290
Protein name: Cadherin-13

Curated causal relations that act on it:
- calcium(2+) (small molecule) up-regulates the activity of CDH13 by chemical activation.
  Evidence (PMID 22535893; Homo sapiens): Cadherins are Ca(2+)-dependent cell-cell adhesion molecules that play critical roles in animal morphogenesis.
- TOP2B (DNA topoisomerase 2-beta) increases the expression of CDH13 by transcriptional regulation (indirect).
  Evidence (PMID 24463367; Homo sapiens): While Top2a is essential in proliferating cells and has been linked to DNA replication and chromosome condensation/segregation, Top2b has been clearly indicated in regulating gene expression (e.g. Reln, Dab1, Catna2, Cdh13, Sst, Pbx3, and Epha7) during brain development